RHEA:20537: [acyl-carrier-protein] phosphodiesterase

Enzyme classification: EC 3.1.4.14, [acyl-carrier-protein] phosphodiesterase
Equation: holo-[ACP] + H2O = apo-[ACP] + (R)-4'-phosphopantetheine + H(+)
Left side:
- holo-[ACP]: GENERIC:9685; reactive part O-(pantetheine-4'-phosphoryl)-L-serine residue (CHEBI:64479)
- H2O [water]: CHEBI:15377; formula H2O, charge 0; SMILES O
Right side:
- apo-[ACP]: GENERIC:9690; reactive part L-serine residue (CHEBI:29999)
- (R)-4'-phosphopantetheine [D-pantetheine 4'-phosphate(2−)]: CHEBI:61723; formula C11H21N2O7PS, charge -2; SMILES CC(C)(COP(=O)([O-])[O-])[C@@H](O)C(=O)NCCC(=O)NCCS
- H(+) [hydron]: CHEBI:15378; formula H, charge 1; SMILES [H+]
Reaction SMILES (left to right): *N[C@@H](COP(=O)([O-])OCC(C)(C)[C@@H](O)C(=O)NCCC(=O)NCCS)C(*)=O.[H]O[H]>>*N[C@@H](CO)C(*)=O.CC(C)(COP(=O)([O-])[O-])[C@@H](O)C(=O)NCCC(=O)NCCS.[H+]
Status: approved, chemically balanced.
Gene Ontology function: GO:0008770 [acyl-carrier-protein] phosphodiesterase activity
Cross-references: EcoCyc 3.1.4.14-RXN; MetaCyc 3.1.4.14-RXN; KEGG R01623

Enzymes curated in Swiss-Prot (51 proteins, 51 organisms):
- Escherichia coli (strain K12): acpH, Acyl carrier protein phosphodiesterase (P21515; experimental; PMID:16107329)
- Mycobacterium tuberculosis (strain ATCC 25618 / H37Rv): pptH, [Acyl-carrier-protein] phosphodiesterase PptH (I6YEE1; experimental; PMID:30705156)
- Enterobacter sp. (strain 638): acpH, Acyl carrier protein phosphodiesterase (A4W777; by sequence model)
- Escherichia coli (strain 55989 / EAEC): acpH, Acyl carrier protein phosphodiesterase (B7L637; by sequence model)
- Escherichia coli (strain ATCC 8739 / DSM 1576 / NBRC 3972 / NCIMB 8545 / WDCM 00012 / Crooks): acpH, Acyl carrier protein phosphodiesterase (B1J045; by sequence model)
- Escherichia coli (strain K12 / DH10B): acpH, Acyl carrier protein phosphodiesterase (B1XEZ2; by sequence model)
- Escherichia coli (strain K12 / MC4100 / BW2952): acpH, Acyl carrier protein phosphodiesterase (C4ZTG1; by sequence model)
- Escherichia coli (strain SE11): acpH, Acyl carrier protein phosphodiesterase (B6HZK4; by sequence model)
- Escherichia coli (strain SMS-3-5 / SECEC): acpH, Acyl carrier protein phosphodiesterase (B1LJF2; by sequence model)
- Escherichia coli O127:H6 (strain E2348/69 / EPEC): acpH, Acyl carrier protein phosphodiesterase (B7UJM7; by sequence model)
- Escherichia coli O139:H28 (strain E24377A / ETEC): acpH, Acyl carrier protein phosphodiesterase (A7ZIF6; by sequence model)
- Escherichia coli O157:H7: acpH, Acyl carrier protein phosphodiesterase (Q8XE96; by sequence model)
- Escherichia coli O157:H7 (strain EC4115 / EHEC): acpH, Acyl carrier protein phosphodiesterase (B5Z2W0; by sequence model)
- Escherichia coli O17:K52:H18 (strain UMN026 / ExPEC): acpH, Acyl carrier protein phosphodiesterase (B7N8V6; by sequence model)
- Escherichia coli O45:K1 (strain S88 / ExPEC): acpH, Acyl carrier protein phosphodiesterase (B7MD62; by sequence model)
- Escherichia coli O6:H1 (strain CFT073 / ATCC 700928 / UPEC): acpH, Acyl carrier protein phosphodiesterase (Q8FKC6; by sequence model)
- Escherichia coli O6:K15:H31 (strain 536 / UPEC): acpH, Acyl carrier protein phosphodiesterase (Q0TKN7; by sequence model)
- Escherichia coli O7:K1 (strain IAI39 / ExPEC): acpH, Acyl carrier protein phosphodiesterase (B7NJ98; by sequence model)
- Escherichia coli O8 (strain IAI1): acpH, Acyl carrier protein phosphodiesterase (B7M3P3; by sequence model)
- Escherichia coli O81 (strain ED1a): acpH, Acyl carrier protein phosphodiesterase (B7MPG5; by sequence model)
- Escherichia coli O9:H4 (strain HS): acpH, Acyl carrier protein phosphodiesterase (A7ZX55; by sequence model)
- Escherichia fergusonii (strain ATCC 35469 / DSM 13698 / CCUG 18766 / IAM 14443 / JCM 21226 / LMG 7866 / NBRC 102419 / NCTC 12128 / CDC 0568-73): acpH, Acyl carrier protein phosphodiesterase (B7LMI3; by sequence model)
- Klebsiella pneumoniae subsp. pneumoniae (strain ATCC 700721 / MGH 78578): acpH, Acyl carrier protein phosphodiesterase (A6T5D6; by sequence model)
- Klebsiella variicola (strain 342) (Klebsiella pneumoniae): acpH, Acyl carrier protein phosphodiesterase (B5Y0Y9; by sequence model)
- Pectobacterium atrosepticum (strain SCRI 1043 / ATCC BAA-672) (Erwinia carotovora subsp. atroseptica): acpH, Acyl carrier protein phosphodiesterase (Q6D857; by sequence model)
- Photorhabdus laumondii subsp. laumondii (strain DSM 15139 / CIP 105565 / TT01) (Photorhabdus luminescens subsp. laumondii): acpH, Acyl carrier protein phosphodiesterase (Q7N0I2; by sequence model)
- Salmonella agona (strain SL483): acpH, Acyl carrier protein phosphodiesterase (B5EWT7; by sequence model)
- Salmonella arizonae (strain ATCC BAA-731 / CDC346-86 / RSK2980): acpH, Acyl carrier protein phosphodiesterase (A9MM59; by sequence model)
- Salmonella choleraesuis (strain SC-B67): acpH, Acyl carrier protein phosphodiesterase (Q57SG0; by sequence model)
- Salmonella dublin (strain CT_02021853): acpH, Acyl carrier protein phosphodiesterase (B5FKQ8; by sequence model)
- Salmonella enteritidis PT4 (strain P125109): acpH, Acyl carrier protein phosphodiesterase (B5QTF2; by sequence model)
- Salmonella gallinarum (strain 287/91 / NCTC 13346): acpH, Acyl carrier protein phosphodiesterase (B5R6Q5; by sequence model)
- Salmonella heidelberg (strain SL476): acpH, Acyl carrier protein phosphodiesterase (B4T8P3; by sequence model)
- Salmonella newport (strain SL254): acpH, Acyl carrier protein phosphodiesterase (B4SWP4; by sequence model)
- Salmonella paratyphi A (strain AKU_12601): acpH, Acyl carrier protein phosphodiesterase (B5BDD0; by sequence model)
- Salmonella paratyphi A (strain ATCC 9150 / SARB42): acpH, Acyl carrier protein phosphodiesterase (Q5PFT4; by sequence model)
- Salmonella paratyphi B (strain ATCC BAA-1250 / SPB7): acpH, Acyl carrier protein phosphodiesterase (A9MX32; by sequence model)
- Salmonella paratyphi C (strain RKS4594): acpH, Acyl carrier protein phosphodiesterase (C0Q7S7; by sequence model)
- Salmonella schwarzengrund (strain CVM19633): acpH, Acyl carrier protein phosphodiesterase (B4TZH7; by sequence model)
- Salmonella typhi: acpH, Acyl carrier protein phosphodiesterase (Q8XEZ8; by sequence model)
- Salmonella typhimurium (strain LT2 / SGSC1412 / ATCC 700720): acpH, Acyl carrier protein phosphodiesterase (Q7CR41; by sequence model)
- Serratia proteamaculans (strain 568): acpH, Acyl carrier protein phosphodiesterase (A8GAM3; by sequence model)
- Shigella boydii serotype 18 (strain CDC 3083-94 / BS512): acpH, Acyl carrier protein phosphodiesterase (B2U407; by sequence model)
- Shigella boydii serotype 4 (strain Sb227): acpH, Acyl carrier protein phosphodiesterase (Q325J7; by sequence model)
- Shigella dysenteriae serotype 1 (strain Sd197): acpH, Putative acyl carrier protein phosphodiesterase (Q32JF8)
- Shigella flexneri: acpH, Putative acyl carrier protein phosphodiesterase (Q83SG7)
- Shigella sonnei (strain Ss046): acpH, Acyl carrier protein phosphodiesterase (Q3Z505; by sequence model)
- Yersinia enterocolitica serotype O:8 / biotype 1B (strain NCTC 13174 / 8081): acpH, Acyl carrier protein phosphodiesterase (A1JNT5; by sequence model)
- Yersinia pestis: acpH, Acyl carrier protein phosphodiesterase (Q8ZC31; by sequence model)
- Yersinia pseudotuberculosis serotype I (strain IP32953): acpH, Acyl carrier protein phosphodiesterase (Q66DW7; by sequence model)
- Yersinia pseudotuberculosis serotype O:1b (strain IP 31758): acpH, Acyl carrier protein phosphodiesterase (A7FLF7; by sequence model)

Literature: PMID:16107329, PMID:34550010, PMID:224058, PMID:4290442
